RHEA:81491: 1'-carboxy-chondrochloren decarboxylase

Enzyme classification: EC 4.1.1.129, 1'-carboxy-chondrochloren decarboxylase
Equation: 1'-carboxy-chondrochloren A + FAD + 2 H(+) = chondrochloren A + FADH2 + CO2
Left side:
- 1'-carboxy-chondrochloren A [1'-carboxy-chondrochloren A(1−)]: CHEBI:231889; formula C28H41ClNO9, charge -1; SMILES CCCC[C@@H](C)[C@H](O)[C@H](C)C(=O)/C(C)=C/[C@@H](OC)[C@@H](O)[C@@H](OC)C(=O)N[C@H](Cc1ccc(O)c(Cl)c1)C(=O)[O-]
- FAD [FAD(3−)]: CHEBI:57692; formula C27H30N9O15P2, charge -3; SMILES Cc1cc2nc3c(=O)[n-]c(=O)nc-3n(C[C@H](O)[C@H](O)[C@H](O)COP(=O)([O-])OP(=O)([O-])OC[C@H]3O[C@@H](n4cnc5c(N)ncnc54)[C@H](O)[C@@H]3O)c2cc1C
- 2 x H(+) [hydron]: CHEBI:15378; formula H, charge 1; SMILES [H+]
Right side:
- chondrochloren A: CHEBI:132426; formula C27H40ClNO7, charge 0; SMILES CCCC[C@@H](C)[C@H](O)[C@H](C)C(=O)/C(C)=C/[C@@H](OC)[C@@H](O)[C@@H](OC)C(=O)N/C=C\c1ccc(O)c(Cl)c1
- FADH2 [FADH2(2−)]: CHEBI:58307; formula C27H33N9O15P2, charge -2; SMILES Cc1cc2c(cc1C)N(C[C@H](O)[C@H](O)[C@H](O)COP(=O)([O-])OP(=O)([O-])OC[C@H]1O[C@@H](n3cnc4c(N)ncnc43)[C@H](O)[C@@H]1O)c1[nH]c(=O)[nH]c(=O)c1N2
- CO2 [carbon dioxide]: CHEBI:16526; formula CO2, charge 0; SMILES O=C=O
Reaction SMILES (left to right): CCCC[C@@H](C)[C@H](O)[C@H](C)C(=O)/C(C)=C/[C@@H](OC)[C@@H](O)[C@@H](OC)C(=O)N[C@H](CC1=CC=C(O)C(Cl)=C1)C(=O)[O-].CC1=CC2=C(C=C1C)N(C[C@H](O)[C@H](O)[C@H](O)COP(=O)([O-])OP(=O)([O-])OC[C@H]1O[C@@H](N3C=NC4=C3N=CN=C4N)[C@H](O)[C@@H]1O)C1=NC(=O)[N-]C(=O)C1=N2.[H+].[H+]>>CCCC[C@@H](C)[C@H](O)[C@H](C)C(=O)/C(C)=C/[C@@H](OC)[C@@H](O)[C@@H](OC)C(=O)N/C=C\C1=CC=C(O)C(Cl)=C1.CC1=CC2=C(C=C1C)N(C[C@H](O)[C@H](O)[C@H](O)COP(=O)([O-])OP(=O)([O-])OC[C@H]1O[C@@H](N3C=NC4=C3N=CN=C4N)[C@H](O)[C@@H]1O)C1=C(N2)C(=O)NC(=O)N1.O=C=O
Status: approved, chemically balanced.
Cross-references: MetaCyc RXN-17063; KEGG R13351

Enzymes curated in Swiss-Prot (1 proteins, 1 organisms):
- Chondromyces crocatus: cndG, 1'-carboxy-chondrochloren decarboxylase (B9ZUK6; physiological direction left-to-right; experimental; PMID:20080978)

Literature: PMID:20080978
